9-(4'-aminophenyl)-9H-pyrido(3,4-b)indole
Mus musculus, Comparative Toxicogenomics Database, MeSH C421010

9-(4'-aminophenyl)-9H-pyrido(3,4-b)indole results in increased expression of mRNA:
- Cyp1a1 (PMID 15617832)
